Reaction: p-Chlorophenyl-alpha-D-Glucopyranoside <-> 1,5-Anhydro-D-fructose + 4-Chlorophenol (SABIO-RK)
MetaNetX Reaction: MNXR133617

Gracilariopsis sp.: exo-(1->4)-alpha-D-glucan lyase (EC 4.2.2.13). Source: Detailed dissection of a new mechanism for glycoside cleavage: alpha-1,4-glucan lyase (PMID 14596624).
  - p-Chlorophenyl-alpha-D-Glucopyranoside => 4-Chlorophenol + 1,5-Anhydro-D-fructose; rate law Michaelis-Menten; pH 6, 30 °C; Km(p-Chlorophenyl-alpha-D-Glucopyranoside) 0.0021 M, kcat 0.44 s^-1, pKa 9.38, kcat/Km(p-Chlorophenyl-alpha-D-Glucopyranoside) 210 M^-1 s^-1, concentration(p-Chlorophenyl-alpha-D-Glucopyranoside) 0.0006 to 0.006 M